Caption: Synthetic Pathway for the Synthesis of CN-DPP Comonomers M7, M8 and M9.
Paper: Theoretical Calculations for Highly Selective Direct Heteroarylation Polymerization: New Nitrile-Substituted Dithienyl-Diketopyrrolopyrrole-Based Polymers. Thomas Bura, et al. Molecules. 2018 Sep;23(9):2324. PMC6225168, SF1
Pathway figure: Synthetic Pathway for the Synthesis of CN-DPP Comonomers M7, M8 and M9
